4 reactions in ModelSEED biochemistry, ordered through shared intermediates.

1. L-arogenate hydro-lyase (decarboxylating; L-phenylalanine-forming) (rxn00490): H+ + Pretyrosine => H2O + CO2 + L-Phenylalanine. EC 4.2.1.51, 4.2.1.91
2. L-arogenate:NADP+ oxidoreductase (rxn00526): NADP + Pretyrosine => NADPH + CO2 + L-Tyrosine. EC 1.3.1.78, 1.3.1.79
3. Chorismate pyruvatemutase (rxn01256): Chorismate => Prephenate. EC 5.4.99.5
4. L-arogenate:2-oxoglutarate aminotransferase (rxn05036): 2-Oxoglutarate + Pretyrosine <=> L-Glutamate + Prephenate. EC 2.6.1.79; dG'0 -2.0 +/- 0.5 kcal/mol (eQuilibrator)

Name of this MetaCyc pathway: superpathway of L-phenylalanine and L-tyrosine biosynthesis
Classes: Proteinogenic Amino Acid Biosynthesis; Amino Acid Biosynthesis
Contains: L-phenylalanine biosynthesis II; L-tyrosine biosynthesis II